Copper Sulfate
Caenorhabditis elegans, Comparative Toxicogenomics Database, MeSH D019327

Copper Sulfate results in increased expression of mRNA:
- CTL1, CTL2, gpx-1, gpx-2, gpx-3, gpx-4, gpx-6, gpx-7, gpx-8, sod-3, sod-5 (PMID 25243607)
- numr-1, numr-2 (PMID 20501697)
- acs-17 (PMID 39753188)

Copper Sulfate results in decreased expression of mRNA:
- dat-1, dop-1, dop-3, ftn-1, glr-1, glr-2, glr-6, gpx-1, mgl-1, mod-1, nmr-1, ser-1 (PMID 39753188)
- cutc-1 (PMID 18723824)

Copper Sulfate affects the expression of mRNA:
- eat-4, glt-3, glt-6, glt-7, mod-5 (PMID 39753188)

Copper Sulfate affects the localization of protein:
- daf-16 (PMID 16973122)
- numr-1 (PMID 20501697)

Interactions in context:
- ABL-1 protein affects the susceptibility to Copper Sulfate (PMID 19497412)
- ACS-17 protein affects the reaction [Copper Sulfate affects the expression of MOD-5 mRNA] (PMID 39753188)
- ACS-17 protein affects the reaction [Copper Sulfate results in decreased expression of DOP-1 mRNA] (PMID 39753188)
- ACS-17 protein affects the reaction [Copper Sulfate results in decreased expression of DOP-3 mRNA] (PMID 39753188)
- ACS-17 protein affects the reaction [Copper Sulfate results in decreased expression of FTN-1 mRNA] (PMID 39753188)
- ACS-17 protein affects the reaction [Copper Sulfate results in decreased expression of GLR-2 mRNA] (PMID 39753188)
- ACS-17 protein affects the reaction [Copper Sulfate results in decreased expression of GLR-6 mRNA] (PMID 39753188)
- ACS-17 protein affects the reaction [Copper Sulfate results in decreased expression of GPX-1 mRNA] (PMID 39753188)
- ACS-17 protein affects the reaction [Copper Sulfate results in decreased expression of MGL-1 mRNA] (PMID 39753188)
- ACS-17 protein affects the reaction [Copper Sulfate results in decreased expression of MOD-1 mRNA] (PMID 39753188)
- ACS-17 protein affects the reaction [Copper Sulfate results in decreased expression of NMR-1 mRNA] (PMID 39753188)
- ACS-17 protein affects the reaction [Copper Sulfate results in decreased expression of SER-1 mRNA] (PMID 39753188)
- ferrostatin-1 inhibits the reaction [Copper Sulfate results in increased expression of ACS-17 mRNA] (PMID 39753188)
- FTN-1 protein affects the reaction [Copper Sulfate results in increased expression of ACS-17 mRNA] (PMID 39753188)
- GPX-1 protein affects the reaction [Copper Sulfate results in increased expression of ACS-17 mRNA] (PMID 39753188)
- AGE-1 gene mutant form results in decreased susceptibility to Copper Sulfate (PMID 25243607)
- Copper Sulfate promotes the reaction [AGE-1 gene mutant form results in increased expression of CTL-1 mRNA] (PMID 25243607)
- Copper Sulfate promotes the reaction [AGE-1 gene mutant form results in increased expression of SOD-5 mRNA] (PMID 25243607)
- DAF-16 gene mutant form inhibits the reaction [AGE-1 gene mutant form results in decreased susceptibility to Copper Sulfate] (PMID 25243607)
- CED-3 protein affects the susceptibility to Copper Sulfate (PMID 19497412)
- CED-4 protein affects the susceptibility to Copper Sulfate (PMID 19497412)
- CEP-1 protein affects the susceptibility to Copper Sulfate (PMID 19497412)
- CLK-2 protein affects the susceptibility to Copper Sulfate (PMID 19497412)
- Copper Sulfate promotes the reaction [DAF-16 gene mutant form results in increased expression of CTL-1 mRNA] (PMID 25243607)
- Copper Sulfate promotes the reaction [DAF-2 gene mutant form results in increased expression of CTL-1 mRNA] (PMID 25243607)
- CTL-1 gene mutant form results in increased susceptibility to Copper Sulfate (PMID 25243607)
- CUTC-1 protein results in decreased susceptibility to Copper Sulfate (PMID 18723824)
- Copper Sulfate promotes the reaction [DAF-16 gene mutant form results in increased expression of SOD-5 mRNA] (PMID 25243607)
- DAF-16 gene mutant form inhibits the reaction [DAF-2 gene mutant form results in decreased susceptibility to Copper Sulfate] (PMID 25243607)
- Copper Sulfate promotes the reaction [DAF-2 gene mutant form results in increased expression of SOD-5 mRNA] (PMID 25243607)
- DAF-2 gene mutant form results in decreased susceptibility to Copper Sulfate (PMID 25243607)
- FTN-1 protein affects the reaction [Copper Sulfate results in decreased expression of DOP-1 mRNA] (PMID 39753188)
- FTN-1 protein affects the reaction [Copper Sulfate results in decreased expression of DOP-3 mRNA] (PMID 39753188)
- GPX-1 protein affects the reaction [Copper Sulfate results in decreased expression of DOP-3 mRNA] (PMID 39753188)
- ferrostatin-1 affects the reaction [Copper Sulfate affects the expression of EAT-4 mRNA] (PMID 39753188)
- FER-1 protein affects the reaction [Copper Sulfate results in decreased expression of SER-1 mRNA] (PMID 39753188)
- ferrostatin-1 inhibits the reaction [Copper Sulfate results in decreased expression of FTN-1 mRNA] (PMID 39753188)
- FTN-1 protein affects the reaction [Copper Sulfate affects the expression of GLT-3 mRNA] (PMID 39753188)
- FTN-1 protein affects the reaction [Copper Sulfate affects the expression of GLT-7 mRNA] (PMID 39753188)
- FTN-1 protein affects the reaction [Copper Sulfate affects the expression of MOD-5 mRNA] (PMID 39753188)
- FTN-1 protein affects the reaction [Copper Sulfate results in decreased expression of GLR-1 mRNA] (PMID 39753188)
- FTN-1 protein affects the reaction [Copper Sulfate results in decreased expression of GLR-2 mRNA] (PMID 39753188)
- FTN-1 protein affects the reaction [Copper Sulfate results in decreased expression of GLR-6 mRNA] (PMID 39753188)
- FTN-1 protein affects the reaction [Copper Sulfate results in decreased expression of GPX-1 mRNA] (PMID 39753188)
- FTN-1 protein affects the reaction [Copper Sulfate results in decreased expression of MOD-1 mRNA] (PMID 39753188)
- GPX-1 protein affects the reaction [Copper Sulfate results in decreased expression of FTN-1 mRNA] (PMID 39753188)
- ferrostatin-1 promotes the reaction [Copper Sulfate results in decreased expression of GLR-1 mRNA] (PMID 39753188)
- GPX-1 protein affects the reaction [Copper Sulfate results in decreased expression of GLR-1 mRNA] (PMID 39753188)
- ferrostatin-1 promotes the reaction [Copper Sulfate results in decreased expression of GLR-2 mRNA] (PMID 39753188)
- GPX-1 protein affects the reaction [Copper Sulfate results in decreased expression of GLR-2 mRNA] (PMID 39753188)
- ferrostatin-1 promotes the reaction [Copper Sulfate results in decreased expression of GLR-6 mRNA] (PMID 39753188)
- GPX-1 protein affects the reaction [Copper Sulfate results in decreased expression of GLR-6 mRNA] (PMID 39753188)
- ferrostatin-1 affects the reaction [Copper Sulfate affects the expression of GLT-3 mRNA] (PMID 39753188)
- ferrostatin-1 affects the reaction [Copper Sulfate affects the expression of GLT-7 mRNA] (PMID 39753188)
- GPX-1 protein affects the reaction [Copper Sulfate affects the expression of GLT-7 mRNA] (PMID 39753188)
- ferrostatin-1 inhibits the reaction [Copper Sulfate results in decreased expression of GPX-1 mRNA] (PMID 39753188)
- GPX-1 protein affects the reaction [Copper Sulfate results in decreased expression of MOD-1 mRNA] (PMID 39753188)
- GPX-1 protein affects the reaction [Copper Sulfate results in decreased expression of NMR-1 mRNA] (PMID 39753188)
- GPX-1 protein affects the reaction [Copper Sulfate results in decreased expression of SER-1 mRNA] (PMID 39753188)
- GPX-3 gene mutant form results in increased susceptibility to Copper Sulfate (PMID 25243607)
- GPX-4 gene mutant form results in increased susceptibility to Copper Sulfate (PMID 25243607)
- GPX-6 gene mutant form results in increased susceptibility to Copper Sulfate (PMID 25243607)
- HUS-1 protein affects the susceptibility to Copper Sulfate (PMID 19497412)
- JKK-1 protein affects the susceptibility to Copper Sulfate (PMID 19497412)
- JNK-1 protein affects the susceptibility to Copper Sulfate (PMID 19497412)
- LIN-45 protein affects the susceptibility to Copper Sulfate (PMID 19497412)
- LRRK2 gene mutant form results in increased susceptibility to [Copper Sulfate results in increased abundance of Copper] (PMID 39067045)
- MEK-1 protein affects the susceptibility to Copper Sulfate (PMID 19497412)
- MEK-2 protein affects the susceptibility to Copper Sulfate (PMID 19497412)
- MKK-4 protein affects the susceptibility to Copper Sulfate (PMID 19497412)
- ferrostatin-1 promotes the reaction [Copper Sulfate results in decreased expression of MOD-1 mRNA] (PMID 39753188)
- ferrostatin-1 affects the reaction [Copper Sulfate affects the expression of MOD-5 mRNA] (PMID 39753188)
- MPK-1 protein affects the susceptibility to Copper Sulfate (PMID 19497412)
- PMK-1 protein affects the susceptibility to Copper Sulfate (PMID 19497412)
- PRKN gene mutant form results in increased susceptibility to [Copper Sulfate results in increased abundance of Copper] (PMID 39067045)
- SEK-1 protein affects the susceptibility to Copper Sulfate (PMID 19497412)
- SOD-1 protein results in decreased susceptibility to Copper Sulfate (PMID 25243607)
- SOD-2 protein results in decreased susceptibility to Copper Sulfate (PMID 25243607)
- SOD-3 protein results in decreased susceptibility to Copper Sulfate (PMID 25243607)
- SOD-5 gene mutant form results in increased susceptibility to Copper Sulfate (PMID 25243607)

Effects on cell and tissue processes:
- Copper Sulfate inhibits the reaction [DAF-16 gene mutant form inhibits the reaction [DAF-2 gene mutant form results in increased catalase activity]] (PMID 25243607)
- Copper Sulfate promotes the reaction [DAF-2 gene mutant form results in increased catalase activity] (PMID 25243607)
- Copper Sulfate results in increased catalase activity (PMID 25243607)
- Copper Sulfate affects defecation rhythm, in Body Regions (PMID 39753188)
- ferrostatin-1 inhibits the reaction [Copper Sulfate affects defecation rhythm], in Body Regions (PMID 39753188)
- [[LRRK2 gene mutant form results in increased susceptibility to [Copper Sulfate results in increased abundance of Copper]] which results in decreased dopamine biosynthetic process] which results in decreased abundance of Dopamine (PMID 39067045)
- [[PRKN gene mutant form results in increased susceptibility to [Copper Sulfate results in increased abundance of Copper]] which results in decreased dopamine biosynthetic process] which results in decreased abundance of Dopamine (PMID 39067045)
- [LRRK2 gene mutant form results in increased susceptibility to [Copper Sulfate results in increased abundance of Copper]] which results in decreased dopaminergic neuron differentiation, in Dopaminergic Neurons (PMID 39067045)
- [PRKN gene mutant form results in increased susceptibility to [Copper Sulfate results in increased abundance of Copper]] which results in decreased dopaminergic neuron differentiation, in Dopaminergic Neurons (PMID 39067045)
- Copper Sulfate results in decreased glutathione biosynthetic process (PMID 25243607)
- ACS-17 protein affects the reaction [[Copper Sulfate affects glutathione metabolic process] which results in decreased abundance of Glutathione], in Body Regions (PMID 39753188)
- Copper Sulfate affects glutathione metabolic process, in Body Regions (PMID 39753188)
- [Copper Sulfate affects glutathione metabolic process] which results in decreased abundance of Glutathione, in Body Regions (PMID 39753188)
- ferrostatin-1 inhibits the reaction [[Copper Sulfate affects glutathione metabolic process] which results in decreased abundance of Glutathione], in Body Regions (PMID 39753188)
- FTN-1 protein affects the reaction [[Copper Sulfate affects glutathione metabolic process] which results in decreased abundance of Glutathione], in Body Regions (PMID 39753188)
- GPX-1 protein affects the reaction [[Copper Sulfate affects glutathione metabolic process] which results in decreased abundance of Glutathione], in Body Regions (PMID 39753188)
- Copper Sulfate inhibits the reaction [DAF-16 gene mutant form inhibits the reaction [DAF-2 gene mutant form results in increased glutathione peroxidase activity]] (PMID 25243607)
- Copper Sulfate inhibits the reaction [DAF-16 gene mutant form results in decreased glutathione peroxidase activity] (PMID 25243607)
- Copper Sulfate promotes the reaction [DAF-2 gene mutant form results in increased glutathione peroxidase activity] (PMID 25243607)
- Copper Sulfate results in increased glutathione peroxidase activity (PMID 25243607)
- ACS-17 protein affects the reaction [[Copper Sulfate affects iron ion homeostasis] which results in increased abundance of Iron], in Body Regions (PMID 39753188)
- Copper Sulfate affects iron ion homeostasis, in Body Regions (PMID 39753188)
- [Copper Sulfate affects iron ion homeostasis] which results in increased abundance of Iron, in Body Regions (PMID 39753188)
- ferrostatin-1 inhibits the reaction [[Copper Sulfate affects iron ion homeostasis] which results in increased abundance of Iron], in Body Regions (PMID 39753188)
- FTN-1 protein affects the reaction [[Copper Sulfate affects iron ion homeostasis] which results in increased abundance of Iron], in Body Regions (PMID 39753188)
- GPX-1 protein affects the reaction [[Copper Sulfate affects iron ion homeostasis] which results in increased abundance of Iron], in Body Regions (PMID 39753188)
- ACS-17 protein affects the reaction [[Copper Sulfate results in increased lipid oxidation] which results in increased abundance of Malondialdehyde], in Body Regions (PMID 39753188)
- Copper Sulfate results in increased lipid oxidation, in Body Regions (PMID 39753188)
- [Copper Sulfate results in increased lipid oxidation] which results in increased abundance of Malondialdehyde, in Body Regions (PMID 39753188)
- ferrostatin-1 inhibits the reaction [[Copper Sulfate results in increased lipid oxidation] which results in increased abundance of Malondialdehyde], in Body Regions (PMID 39753188)
- FTN-1 protein affects the reaction [[Copper Sulfate results in increased lipid oxidation] which results in increased abundance of Malondialdehyde], in Body Regions (PMID 39753188)
- GPX-1 protein affects the reaction [[Copper Sulfate results in increased lipid oxidation] which results in increased abundance of Malondialdehyde], in Body Regions (PMID 39753188)
- Copper Sulfate affects motor behavior, in Body Regions (PMID 39753188)
- ferrostatin-1 inhibits the reaction [Copper Sulfate affects motor behavior], in Body Regions (PMID 39753188)
- Copper Sulfate affects multicellular organismal locomotion, in Body Regions (PMID 39753188)
- ferrostatin-1 inhibits the reaction [Copper Sulfate affects multicellular organismal locomotion], in Body Regions (PMID 39753188)
- GPX-1 protein affects the reaction [Copper Sulfate affects multicellular organismal locomotion], in Body Regions (PMID 39753188)
- ACS-17 protein affects the reaction [Copper Sulfate results in increased neuron death], in GABAergic Neurons (PMID 39753188)
- Copper Sulfate results in increased neuron death, in GABAergic Neurons (PMID 39753188)
- Copper Sulfate results in increased neuron death, in Dopaminergic Neurons (PMID 39753188)
- Copper Sulfate results in increased neuron death, in Motor Neurons (PMID 39753188)
- ferrostatin-1 inhibits the reaction [Copper Sulfate results in increased neuron death], in GABAergic Neurons (PMID 39753188)
- ferrostatin-1 inhibits the reaction [Copper Sulfate results in increased neuron death], in Dopaminergic Neurons (PMID 39753188)
- ferrostatin-1 inhibits the reaction [Copper Sulfate results in increased neuron death], in Motor Neurons (PMID 39753188)
- FTN-1 protein affects the reaction [Copper Sulfate results in increased neuron death], in GABAergic Neurons (PMID 39753188)
- FTN-1 protein affects the reaction [Copper Sulfate results in increased neuron death], in Dopaminergic Neurons (PMID 39753188)
- GPX-1 protein affects the reaction [Copper Sulfate results in increased neuron death], in GABAergic Neurons (PMID 39753188)
- GPX-1 protein affects the reaction [Copper Sulfate results in increased neuron death], in Dopaminergic Neurons (PMID 39753188)
- Copper Sulfate affects pharyngeal pumping, in Pharynx (PMID 39753188)
- ferrostatin-1 inhibits the reaction [Copper Sulfate affects pharyngeal pumping], in Pharynx (PMID 39753188)
- FTN-1 protein affects the reaction [Copper Sulfate affects pharyngeal pumping], in Pharynx (PMID 39753188)
- Copper Sulfate inhibits the reaction [DAF-16 gene mutant form inhibits the reaction [DAF-2 gene mutant form results in increased superoxide dismutase activity]] (PMID 25243607)
- Copper Sulfate inhibits the reaction [DAF-16 gene mutant form results in decreased superoxide dismutase activity] (PMID 25243607)
- Copper Sulfate promotes the reaction [DAF-2 gene mutant form results in increased superoxide dismutase activity] (PMID 25243607)
- Copper Sulfate results in increased superoxide dismutase activity (PMID 25243607)
